3-O-(N-acetyl-beta-D-glucosaminyl-(1->3)-alpha-L-fucosyl)-L-threonyl-[EGF-like domain protein] (cpd43249) in ModelSEED biochemistry

Formed in:
- UDP-N-acetylglucosamine + 3-O-(alpha-L-fucosyl)-L-threonyl-[EGF-like domain protein] <=> UDP + H+ + 3-O-(N-acetyl-beta-D-glucosaminyl-(1->3)-alpha-L-fucosyl)-L-threonyl-[EGF-like domain protein] (rxn56941)
Consumed in:
- UDP-D-galactopyranose + 3-O-(N-acetyl-beta-D-glucosaminyl-(1->3)-alpha-L-fucosyl)-L-threonyl-[EGF-like domain protein] <=> UDP + H+ + 3-O-(beta-D-Gal-(1->4)-beta-D-GlcNAc-(1->3)-alpha-L-Fuc)-L-threonyl-[EGF-like domain protein] (rxn56946)